Relations of Homo sapiens GHR in Comparative Toxicogenomics Database, through Pathway Commons
Gene-to-gene relations here were derived automatically, often by joining two papers through a shared chemical. They need not mean that one gene acts on the other.

GHR has its expression controlled by INS [PMID 28628672]; NOG [PMID 27188386]; PPARA [PMID 19710929].
GHR is affected by 17beta-estradiol [PMID 19101654, 19619570, 20467862, 21185374, 21703268]; 2,3,7,8-tetrachlorodibenzodioxine [PMID 18178546, 18796159, 19619570, 19933214, 20106945, 20959002 and 8 more]; 3-isobutyl-1-methyl-7H-xanthine [PMID 28628672]; BKM120 [PMID 36139627]; CGP 52608 [PMID 28238834]; Copper [PMID 30911355]; N,N-diethyl-m-toluamide [PMID 27091632]; O-methyleugenol [PMID 32234424]; Resveratrol [PMID 23557933]; Salinomycin [PMID 19682730]; aflatoxin B1 [PMID 19770486, 20106945, 22100608, 27153756, 30157460]; all-trans-retinoic acid [PMID 21934132]; benzo[a]pyrene [PMID 20106945, 21569818, 27901495, 32234424]; bisphenol A [PMID 31601247]; bortezomib [PMID 17895889]; chelator [PMID 30911355]; crocidolite asbestos [PMID 25351596, 29279043]; cyclosporin A [PMID 19770486, 20106945, 27989131]; cytarabine [PMID 21198554]; dexamethasone [PMID 28628672]; disodium selenite [PMID 18175754]; dorsomorphin [PMID 27188386]; doxorubicin [PMID 29803840]; endosulfan [PMID 26159488]; fipronil [PMID 27091632].
GHR is affected by indometacin [PMID 28628672]; methyl methanesulfonate [PMID 23649840]; methylmercury chloride [PMID 28001369]; nickel atom [PMID 25583101]; paracetamol [PMID 21420995, 29067470]; phenylmercury acetate [PMID 26272509, 27188386]; pirinixic acid [PMID 19710929]; raloxifene hydrochloride [PMID 16202921]; silicon dioxide [PMID 22300531, 25351596]; silver molecular entity [PMID 29703973]; sodium arsenite [PMID 28589171, 29301061, 37682722]; sotorasib [PMID 36139627]; temozolomide [PMID 31758290]; trametinib [PMID 36139627]; trichostatin A [PMID 24935251]; valproic acid [PMID 24383497, 24935251, 26272509, 27188386, 29154799].
GHR is in a complex with RORA.